Organism: Homo sapiens
Source: OmniPath curated transcription factor targets

Targets, with the resources that list them (1):
- ETS1 (ETS proto-oncogene 1, transcription factor): ARACNe-GTEx, CollecTRI, DoRothEA, TRRUST; PMID 15247905

Transcription factor: SP100 (SP100 nuclear body protein)
